# 7-Methylthioheptanaldoxime
KEGG compound C17249
Also called: (E)-7-(Methylthio)heptanaldoxime; 7-(Methylsulfanyl)heptanal oxime

## Properties
  Formula: C8H17NOS
  Exact mass: 175.1031
  Mol weight: 175.29

## Reactions
  Tetrahomomethionine + 2 [Reduced NADPH---hemoprotein reductase] + 2 Oxygen <=> 7-Methylthioheptanaldoxime + 2 [Oxidized NADPH---hemoprotein reductase] + CO2 + 3 H2O (R08673, EC 1.14.14.42)

## Pathways
  2-Oxocarboxylic acid metabolism (map01210)

## Cross-references
  PubChem: 96023656
  ChEBI: 134683 50702
  NIKKAJI: J2.806.229J
